Synechococcus elongatus PCC 7942: enzymatic reactions outside pathways, EC 1.9

Source: SynelCyc

Reactions:
- 4 reduced c-type cytochrome [out] + oxygen [in] + 8 H+ [in] => 4 H+ [out] + 4 oxidized c-type cytochrome [out] + 2 H2O [in] (EC 1.9.3.1; RXN-15830)
   enzyme: cytochrome oxidase cytochrome c subunit, encoded by ccoO (SYNPCC7942_0201); located in membrane
   enzyme: cytochrome c oxidase subunit III, encoded by ctaE (SYNPCC7942_2604); located in inner membrane
- oxygen [in] + 8 H+ [in] + 4 reduced c-type cytochrome [out] => 4 H+ [out] + 2 H2O [in] + 4 oxidized c-type cytochrome [out] (EC 1.9.3.1; CYTOCHROME-C-OXIDASE-RXN)
   enzyme: cytochrome oxidase cytochrome c subunit, encoded by ccoO (SYNPCC7942_0201); located in membrane
   enzyme: cytochrome c oxidase, encoded by ctaE (SYNPCC7942_2604) + ctaC (SYNPCC7942_2602) + ctaD (SYNPCC7942_2603)
